# Agroclavine
KEGG compound C09023

Properties:
* Formula: C16H18N2
* Exact mass: 238.1470
* Mol weight: 238.33

Reactions:
* Agroclavine + NADP+ <=> 6,8-Dimethyl-6,7,8,9-tetradehydroergoline + NADPH + H+ (R10229, EC 1.5.1.46)
* Agroclavine + NADPH + H+ + Oxygen <=> Elymoclavine + NADP+ + H2O (R12827, EC 1.14.13.-)

Pathways:
* Indole alkaloid biosynthesis (map00901)
* Biosynthesis of secondary metabolites (map01110)

Classification:
* Phytochemical compounds > Alkaloids > Alkaloids derived from tryptophan and anthranilic acid > Indole alkaloids
* Natural toxins > Fungal toxins > Mycotoxins > Ergot alkaloids

Cross-references:
* CAS: 548-42-5
* PubChem: 11215
* KNApSAcK: C00001677
* NIKKAJI: J6.445I
